Curated chemical-gene interactions, Comparative Toxicogenomics Database
Organism: Gallus gallus

The compound results in increased expression of mRNA:
- LBFABP (PMID 19617454)

Compound: perfluorododecanoic acid (MeSH C522391)
